gypc (ZFIN:ZDB-GENE-030131-7930)
Organism: Danio rerio
Type: Gene Ontology causal activity model

Annotated activities:
- gypc has protein binding; input epb41b [physical interaction: PMID 17569566]
Other statements:
- gypc (located in plasma membrane) [direct assay: PMID 17569566]